Fatty acid metabolism (SABIO-RK pathway) (part 1 of 2)

1. ATP + Long-chain fatty acid + Holo-[acyl-carrier protein] <-> Diphosphate + AMP + Acyl-[acyl-carrier protein]
2. H2O + Hexadecanoyl-[acp] <-> Palmitate + Holo-[acyl-carrier protein]
3. NAD+ + Hexadecanoyl-[acp] <-> NADH + H+ + trans-Hexadec-2-enoyl-[acp]
   enoyl-[acyl-carrier-protein] reductase (NADH) (EC 1.3.1.9): Spinacia oleracea
4. NADP+ + Hexadecanoyl-[acp] <-> H+ + NADPH + trans-Hexadec-2-enoyl-[acp]
5. Malonyl-[acyl-carrier protein] + Hexadecanoyl-[acp] <-> CO2 + Holo-[acyl-carrier protein] + 3-Oxooctadecanoyl-[acp]
   beta-ketoacyl-acyl-carrier-protein synthase I (EC 2.3.1.41): Mycobacterium tuberculosis kasB (P9WQD7), kasA (P9WQD9)
   inhibitors (-): Thiolactomycin
6. NAD+ + Reduced rubredoxin <-> NADH + H+ + Oxidized rubredoxin
   rubredoxin---NAD+ reductase (EC 1.18.1.1): Clostridium acetobutylicum P00268, P96745, rd (Q9AL94), nroR (Q9AL95), Q9X709
7. NADP+ + Reduced rubredoxin <-> H+ + NADPH + Oxidized rubredoxin
   rubredoxin---NAD+ reductase (EC 1.18.1.1): Clostridium acetobutylicum
8. O2 + Reduced rubredoxin + Alkane <-> H2O + Oxidized rubredoxin + Primary alcohol
9. NAD+ + 1-Hexadecanol <-> NADH + H+ + 16-Hexadecanal
10. O2 + Reduced acceptor + Stearoyl-[acyl-carrier protein] <-> 2 H2O + Acceptor + Oleoyl-[acyl-carrier protein]
11. O2 + Reduced flavoprotein + Fatty acid <-> H2O + Oxidized flavoprotein + alpha-Hydroxy fatty acid
12. NADP+ + (3R)-3-Hydroxybutanoyl-[acyl-carrier protein] <-> H+ + NADPH + Acetoacetyl-[acp]
   3-oxoacyl-[acyl-carrier-protein] reductase (EC 1.1.1.100): Spinacia oleracea
13. (3R)-3-Hydroxybutanoyl-[acyl-carrier protein] <-> H2O + But-2-enoyl-[acyl-carrier protein]
   3-hydroxyoctanoyl-[acyl-carrier-protein] dehydratase (EC 4.2.1.59): Spinacia oleracea
14. (3R)-3-Hydroxypalmitoyl-[acyl-carrier protein] <-> H2O + trans-Hexadec-2-enoyl-[acp]
   3-hydroxyoctanoyl-[acyl-carrier-protein] dehydratase (EC 4.2.1.59): Spinacia oleracea
15. NADP+ + (3R)-3-Hydroxypalmitoyl-[acyl-carrier protein] <-> H+ + NADPH + 3-Oxohexadecanoyl-[acp]
16. NADP+ + (3R)-3-Hydroxytetradecanoyl-[acyl-carrier protein] <-> H+ + NADPH + 3-Oxotetradecanoyl-[acp]
17. (3R)-3-Hydroxytetradecanoyl-[acyl-carrier protein] <-> H2O + trans-Tetradec-2-enoyl-[acp]
18. NAD+ + (S)-3-Hydroxytetradecanoyl-CoA <-> NADH + H+ + 3-Oxotetradecanoyl-CoA
   long-chain-3-hydroxyacyl-CoA dehydrogenase (EC 1.1.1.211): Homo sapiens HADHA (P40939)
19. (S)-3-Hydroxytetradecanoyl-CoA <-> H2O + trans-Tetradec-2-enoyl-CoA
   enoyl-CoA hydratase (EC 4.2.1.17): Bos taurus ECHS1 (Q58DM8); Homo sapiens ECHS1 (P30084)
20. NAD+ + (S)-3-Hydroxyoctanoyl-CoA <-> NADH + H+ + 3-Oxooctanoyl-CoA
   3-hydroxyacyl-CoA dehydrogenase (EC 1.1.1.35): Homo sapiens HSD17B10 (Q99714); Rattus norvegicus
   long-chain-3-hydroxyacyl-CoA dehydrogenase (EC 1.1.1.211): Homo sapiens HADHA (P40939)
21. (S)-3-Hydroxyoctanoyl-CoA <-> H2O + trans-Oct-2-enoyl-CoA
   enoyl-CoA hydratase (EC 4.2.1.17): Bos taurus ECHS1 (Q58DM8); Homo sapiens ECHS1 (P30084), HADHA (P40939), EHHADH (Q08426)
   inhibitors (-): Crotonoyl-CoA
22. (S)-3-Hydroxyoctanoyl-CoA <-> (R)-3-Hydroxyoctanoyl-CoA
23. NAD+ + (S)-3-Hydroxyhexanoyl-CoA <-> NADH + H+ + 3-Oxohexanoyl-CoA
   3-hydroxyacyl-CoA dehydrogenase (EC 1.1.1.35): Rattus norvegicus
24. (S)-3-Hydroxyhexanoyl-CoA <-> H2O + trans-Hex-2-enoyl-CoA
   enoyl-CoA hydratase (EC 4.2.1.17): Bos taurus ECHS1 (Q58DM8); Homo sapiens ECHS1 (P30084), HADHA (P40939), EHHADH (Q08426)
   short-chain-enoyl-CoA hydratase (EC 4.2.1.150): Clostridium acetobutylicum crt (P52046)
25. NADP+ + Decanoyl-CoA <-> H+ + NADPH + trans-Dec-2-enoyl-CoA
   trans-2-enoyl-CoA reductase (NADPH) (EC 1.3.1.38): Bos taurus MECR (Q7YS70); Cavia porcellus PECR (Q9JIF5); Homo sapiens; Rattus norvegicus
   enoyl-[acyl-carrier-protein] reductase (NADPH) (EC 1.3.1.104): Homo sapiens MECR (Q9BV79)
   activators (+): Bovine serum albumin
26. Acetyl-CoA + Decanoyl-CoA <-> Coenzyme A + 3-Oxododecanoyl-CoA
   acetyl-CoA C-acyltransferase (EC 2.3.1.16): Helianthus annuus Q6W6X6
27. FAD + Decanoyl-CoA <-> FADH2 + trans-Dec-2-enoyl-CoA
   medium-chain-acyl-CoA dehydrogenase (EC 1.3.8.7): Homo sapiens ACADM (P11310); Rattus norvegicus Acadm (P08503)
   long-chain-acyl-CoA dehydrogenase (EC 1.3.8.8): Rattus norvegicus Acadl (P15650)
   activators (+): Electron-transferring flavoprotein; Phenazine methosulfate
28. H2O + Decanoyl-CoA <-> Coenzyme A + Decanoate
   palmitoyl-CoA hydrolase (EC 3.1.2.2): Homo sapiens ACOT8 (O14734), ACOT2 (P49753), THEM4 (Q5T1C6), ACOT1 (Q86TX2); Mus musculus Acot1 (O55137), Acot5 (Q6Q2Z6), Acot3 (Q9QYR7); Rhodotorula aurantiaca
   acyl-CoA hydrolase (EC 3.1.2.20): Homo sapiens ACOT13 (Q9NPJ3)
   Thiolester hydrolases (EC 3.1.2): Escherichia coli entH (P0A8Y8); Mus musculus Acot13 (Q9CQR4)
   Carboxylic ester hydrolases (EC 3.1.1): Penicillium brevicompactum mpaH' (A0A0B5LB55)
   inhibitors (-): Undecan-2-one-CoA
29. L-Carnitine + Decanoyl-CoA <-> Coenzyme A + O-Decanoyl-L-carnitine
   carnitine O-acetyltransferase (EC 2.3.1.7): Homo sapiens; Rattus norvegicus Crat (Q704S8)
30. Decanoyl-CoA + Acceptor <-> trans-Dec-2-enoyl-CoA + Reduced acceptor
   medium-chain-acyl-CoA dehydrogenase (EC 1.3.8.7): Bos taurus ACADM (Q3SZB4)
   long-chain-acyl-CoA dehydrogenase (EC 1.3.8.8): Bos taurus ACADM (Q3SZB4)
31. O2 + Decanoyl-CoA <-> H2O2 + trans-Dec-2-enoyl-CoA
   acyl-CoA oxidase (EC 1.3.3.6): Candida tropicalis POX4 (P06598), POX5 (P08790), POX2 (P11356); Rattus norvegicus Acox3 (Q63448)
   cofactors: FAD
32. cis,cis-3,6-Dodecadienoyl-CoA <-> trans,cis-Lauro-2,6-dienoyl-CoA
33. NADP+ + (R)-3-Hydroxyhexanoyl-[acp] <-> H+ + NADPH + 3-Oxohexanoyl-[acp]
34. (R)-3-Hydroxyhexanoyl-[acp] <-> H2O + trans-Hex-2-enoyl-[acp]
   3-hydroxyoctanoyl-[acyl-carrier-protein] dehydratase (EC 4.2.1.59): Spinacia oleracea
35. NAD+ + Octanoyl-[acp] <-> NADH + H+ + trans-Oct-2-enoyl-[acp]
   enoyl-[acyl-carrier-protein] reductase (NADH) (EC 1.3.1.9): Spinacia oleracea
36. NADP+ + Octanoyl-[acp] <-> H+ + NADPH + trans-Oct-2-enoyl-[acp]
37. Malonyl-[acyl-carrier protein] + Octanoyl-[acp] <-> CO2 + Holo-[acyl-carrier protein] + 3-Oxodecanoyl-[acp]
   beta-ketoacyl-acyl-carrier-protein synthase I (EC 2.3.1.41): Homo sapiens OXSM (Q9NWU1)
38. (R)-3-Hydroxydodecanoyl-[acp] <-> H2O + trans-Dodec-2-enoyl-[acp]
   3-hydroxyoctanoyl-[acyl-carrier-protein] dehydratase (EC 4.2.1.59): Spinacia oleracea
39. NADP+ + (R)-3-Hydroxydodecanoyl-[acp] <-> H+ + NADPH + 3-Oxododecanoyl-[acp]
40. H2O + Stearoyl-CoA <-> Coenzyme A + Stearate
   palmitoyl-CoA hydrolase (EC 3.1.2.2): Homo sapiens ACOT2 (P49753), ACOT1 (Q86TX2), THEM5 (Q8N1Q8); Mus musculus Acot1 (O55137), Acot5 (Q6Q2Z6), Acot3 (Q9QYR7); Rhodotorula aurantiaca
   acyl-CoA hydrolase (EC 3.1.2.20): Homo sapiens ACOT13 (Q9NPJ3)
   palmitoyl[protein] hydrolase (EC 3.1.2.22): Bos taurus PPT1 (P45478)
41. 2 H+ + O2 + 2 Ferrocytochrome b5 + Stearoyl-CoA <-> H2O + Oleoyl-CoA + 2 Ferricytochrome b5
42. O2 + Stearoyl-CoA <-> H2O2 + trans-2-Octadecenoyl-CoA
   acyl-CoA oxidase (EC 1.3.3.6): Candida tropicalis POX4 (P06598), POX5 (P08790), POX2 (P11356); Rattus norvegicus Acox3 (Q63448)
   cofactors: FAD
43. Acceptor + Stearoyl-CoA <-> Reduced acceptor + trans-2-Octadecenoyl-CoA
   long-chain-acyl-CoA dehydrogenase (EC 1.3.8.8): Bos taurus ACADM (Q3SZB4)
44. H2O + Lignoceroyl-CoA <-> Coenzyme A + Lignoceric acid
   palmitoyl-CoA hydrolase (EC 3.1.2.2): Mus musculus Acot3 (Q9QYR7)
45. NADP+ + Octanoyl-CoA <-> H+ + NADPH + trans-Oct-2-enoyl-CoA
   trans-2-enoyl-CoA reductase (NADPH) (EC 1.3.1.38): Rattus norvegicus
   enoyl-[acyl-carrier-protein] reductase (NADPH) (EC 1.3.1.104): Homo sapiens MECR (Q9BV79)
   inhibitors (-): trans-Hex-2-enoyl-CoA
46. FAD + Octanoyl-CoA <-> FADH2 + trans-Oct-2-enoyl-CoA
   medium-chain-acyl-CoA dehydrogenase (EC 1.3.8.7): Homo sapiens ACADM (P11310); Rattus norvegicus Acadm (P08503); Sus scrofa ACADM (P41367)
   long-chain-acyl-CoA dehydrogenase (EC 1.3.8.8): Rattus norvegicus Acadl (P15650)
   activators (+): Electron-transferring flavoprotein; Phenazine methosulfate
47. Acetyl-CoA + Octanoyl-CoA <-> Coenzyme A + 3-Oxodecanoyl-CoA
   acetyl-CoA C-acyltransferase (EC 2.3.1.16): Helianthus annuus Q6W6X6; Homo sapiens HADHA (P40939)
48. L-Carnitine + Octanoyl-CoA <-> Coenzyme A + L-Octanoylcarnitine
   carnitine O-acetyltransferase (EC 2.3.1.7): Homo sapiens CRAT (P43155); Rattus norvegicus Crat (Q704S8)
49. H2O + Octanoyl-CoA <-> Coenzyme A + Octanoate
   palmitoyl-CoA hydrolase (EC 3.1.2.2): Homo sapiens ACOT7 (O00154), THEM4 (Q5T1C6); Mus musculus Acot5 (Q6Q2Z6), Acot3 (Q9QYR7); Rhodotorula aurantiaca
   Thiolester hydrolases (EC 3.1.2): Homo sapiens ACOT13 (Q9NPJ3)
   4-hydroxybenzoyl-CoA thioesterase (EC 3.1.2.23): Arthrobacter sp. fcbC (Q04416)
   acyl-CoA hydrolase (EC 3.1.2.20): Homo sapiens ACOT13 (Q9NPJ3)
50. O2 + Octanoyl-CoA <-> H2O2 + trans-Oct-2-enoyl-CoA
   acyl-CoA oxidase (EC 1.3.3.6): Candida tropicalis POX4 (P06598), POX5 (P08790), POX2 (P11356); Rattus norvegicus Acox3 (Q63448)
   cofactors: FAD
51. Octanoyl-CoA + Acceptor <-> trans-Oct-2-enoyl-CoA + Reduced acceptor
   butyryl-CoA dehydrogenase (EC 1.3.8.1): Bos taurus ACADS (Q3ZBF6)
   medium-chain-acyl-CoA dehydrogenase (EC 1.3.8.7): Bos taurus ACADM (Q3SZB4); Rattus norvegicus Acadm (P08503)
   long-chain-acyl-CoA dehydrogenase (EC 1.3.8.8): Bos taurus ACADM (Q3SZB4)
52. ATP + Acetyl-CoA + Hydrogencarbonate <-> ADP + Phosphate + Malonyl-CoA
   acetyl-CoA carboxylase (EC 6.4.1.2): Alopecurus myosuroides; Elaeis guineensis; Escherichia coli accD (P0A9Q5), accA (P0ABD5), accB (P0ABD8), accC (P24182); Festuca rubra; Gallus gallus ACAC (P11029); Homo sapiens ACACB (O00763), ACACA (Q13085); Rattus norvegicus Acacb (Q1HEC0); Zea mays
   biotin carboxylase (EC 2.1.3.15 6.3.4.14): Mycobacterium tuberculosis accD4 (O53578), accE5 (P96886), accA3 (P96890), accD5 (P9WQH7)
   activators (+): Citrate
   inhibitors (-): Fluazifop; Moiramide B; Palmitoyl-CoA; Quizalofop
   cofactors: Biotin; Mg2+
53. FAD + Butanoyl-CoA <-> Crotonoyl-CoA + FADH2
   butyryl-CoA dehydrogenase (EC 1.3.8.1): Homo sapiens ACADS (P16219); Rattus norvegicus Acads (P15651)
   medium-chain-acyl-CoA dehydrogenase (EC 1.3.8.7): Homo sapiens ACADM (P11310); Rattus norvegicus Acadm (P08503)
   isovaleryl-CoA dehydrogenase (EC 1.3.8.4): Homo sapiens IVD (P26440)
   activators (+): Electron-transferring flavoprotein; Phenazine methosulfate
54. Acetyl-CoA + Butanoyl-CoA <-> Coenzyme A + 3-Oxohexanoyl-CoA
   acetyl-CoA C-acyltransferase (EC 2.3.1.16): Helianthus annuus
55. Butanoyl-CoA + Acceptor <-> Crotonoyl-CoA + Reduced acceptor
   butyryl-CoA dehydrogenase (EC 1.3.8.1): Bos taurus ACADS (Q3ZBF6)
   medium-chain-acyl-CoA dehydrogenase (EC 1.3.8.7): Bos taurus ACADM (Q3SZB4)
   inhibitors (-): Acetoacetyl-CoA
56. L-Carnitine + Butanoyl-CoA <-> Coenzyme A + O-Butanoylcarnitine
   carnitine O-acetyltransferase (EC 2.3.1.7): Homo sapiens; Rattus norvegicus Crat (Q704S8)
57. Palmitoyl-CoA + L-Carnitine <-> Coenzyme A + L-Palmitoylcarnitine
   carnitine O-palmitoyltransferase (EC 2.3.1.21): Canis familiaris; Cavia porcellus; Homo sapiens CPT1B (Q92523); Ovis aries Cpt1b (Q63704), Q7YQR7, CPTIB (Q8SPI7); Rattus norvegicus Cpt2 (P18886), Cpt1a (P32198), Cpt1b (Q63704); Sus scrofa Q5US13
   inhibitors (-): Malonyl-CoA
   cofactors: Bovine serum albumin
58. L-Carnitine + Hexanoyl-CoA <-> Coenzyme A + O-Hexanoylcarnitine
   carnitine O-acetyltransferase (EC 2.3.1.7): Homo sapiens CRAT (P43155); Rattus norvegicus Crat (Q704S8)
59. L-Carnitine + Propanoyl-CoA <-> Coenzyme A + O-Propanoylcarnitine
   carnitine O-acetyltransferase (EC 2.3.1.7): Homo sapiens
60. Acetyl-CoA + L-Carnitine <-> Coenzyme A + O-Acetyl-L-carnitine
   carnitine O-acetyltransferase (EC 2.3.1.7): Homo sapiens CRAT (P43155)
61. L-Carnitine + Myristoyl-CoA <-> Coenzyme A + O-Myristoylcarnitine
   carnitine O-acetyltransferase (EC 2.3.1.7): Rattus norvegicus Crat (Q704S8)
62. NAD+ + (S)-3-Hydroxybutanoyl-CoA <-> NADH + H+ + Acetoacetyl-CoA
   3-hydroxyacyl-CoA dehydrogenase (EC 1.1.1.35): Escherichia coli fadA (P21151), fadB (P21177); Homo sapiens HSD17B10 (Q99714); Rattus norvegicus
   3-hydroxy-2-methylbutyryl-CoA dehydrogenase (EC 1.1.1.178): Rattus norvegicus
63. (S)-3-Hydroxybutanoyl-CoA <-> H2O + Crotonoyl-CoA
   3-hydroxypropionyl-CoA dehydratase (EC 4.2.1.116): Metallosphaera sedula atpA (A4Y189)
   enoyl-CoA hydratase (EC 4.2.1.17): Arabidopsis thaliana; Bos taurus ECHS1 (Q58DM8); Homo sapiens ECHS1 (P30084), EHHADH (Q08426)
   inhibitors (-): Acetoacetyl-CoA
64. (S)-3-Hydroxybutanoyl-CoA <-> (R)-3-Hydroxybutanoyl-CoA
65. O2 + Linoleoyl-CoA + Reduced acceptor <-> 2 H2O + gamma-Linolenoyl-CoA + Acceptor
66. H2O + Linoleoyl-CoA <-> Coenzyme A + Linoleate
   palmitoyl-CoA hydrolase (EC 3.1.2.2): Homo sapiens THEM5 (Q8N1Q8); Mus musculus Acot1 (O55137), Acot5 (Q6Q2Z6), Acot3 (Q9QYR7)
   acyl-CoA hydrolase (EC 3.1.2.20): Homo sapiens ACOT13 (Q9NPJ3)
67. O2 + Linoleoyl-CoA <-> H2O2 + 2-trans-9-trans-12-trans-Octadecatrienoyl-CoA
   acyl-CoA oxidase (EC 1.3.3.6): Rattus norvegicus Acox3 (Q63448)
68. NADP+ + Lauroyl-CoA <-> H+ + NADPH + 2-trans-Dodecenoyl-CoA
   enoyl-[acyl-carrier-protein] reductase (NADPH) (EC 1.3.1.104): Homo sapiens MECR (Q9BV79)
69. FAD + Lauroyl-CoA <-> FADH2 + 2-trans-Dodecenoyl-CoA
   long-chain-acyl-CoA dehydrogenase (EC 1.3.8.8): Homo sapiens ACADM (P11310); Rattus norvegicus Acadm (P08503), Acadl (P15650)
   activators (+): Electron-transferring flavoprotein; Phenazine methosulfate
70. Acetyl-CoA + Lauroyl-CoA <-> Coenzyme A + 3-Oxotetradecanoyl-CoA
71. H2O + Lauroyl-CoA <-> Coenzyme A + Dodecanoate
   palmitoyl-CoA hydrolase (EC 3.1.2.2): Arabidopsis thaliana ACH2 (Q8GYW7); Escherichia coli; Homo sapiens ACOT7 (O00154), ACOT2 (P49753), THEM4 (Q5T1C6), ACOT1 (Q86TX2); Mus musculus Acot1 (O55137), Acot5 (Q6Q2Z6), Acot3 (Q9QYR7)
   acyl-CoA hydrolase (EC 3.1.2.20): Homo sapiens ACOT13 (Q9NPJ3)
   Thiolester hydrolases (EC 3.1.2): Escherichia coli entH (P0A8Y8); Mus musculus Acot13 (Q9CQR4)
   Carboxylic ester hydrolases (EC 3.1.1): Penicillium brevicompactum mpaH' (A0A0B5LB55)
   inhibitors (-): 4-Hydroxybenzoate
72. Lauroyl-CoA + Acceptor <-> 2-trans-Dodecenoyl-CoA + Reduced acceptor
   long-chain-acyl-CoA dehydrogenase (EC 1.3.8.8): Bos taurus ACADM (Q3SZB4)
73. O2 + Lauroyl-CoA <-> H2O2 + 2-trans-Dodecenoyl-CoA
   acyl-CoA oxidase (EC 1.3.3.6): Candida tropicalis POX4 (P06598), POX5 (P08790), POX2 (P11356); Rattus norvegicus Acox3 (Q63448)
   cofactors: FAD
74. (S)-3-Hydroxydodecanoyl-CoA <-> H2O + 2-trans-Dodecenoyl-CoA
   enoyl-CoA hydratase (EC 4.2.1.17): Bos taurus ECHS1 (Q58DM8); Homo sapiens ECHS1 (P30084)
75. NAD+ + (S)-3-Hydroxydodecanoyl-CoA <-> NADH + H+ + 3-Oxododecanoyl-CoA
76. NAD+ + Butyryl-[acp] <-> NADH + H+ + But-2-enoyl-[acyl-carrier protein]
   enoyl-[acyl-carrier-protein] reductase (NADH) (EC 1.3.1.9): Escherichia coli fabI (P0AEK4); Haemophilus influenzae fabI (P44432); Spinacia oleracea; Streptococcus pneumoniae fabK (Q9FBC5); Vibrio cholerae fabV (Q9KRA3)
   inhibitors (-): (2E)-3-(6-Acetamidopyridin-3-yl)-N-methyl-N-[(1-methyl-1H-indol-2-yl)methyl]prop-2-enamide; (2R)-2-[(Carbomethoxy)methyl]-N,4-dimethyl-N-(1-methyl-1H-indol-2-ylmethyl)-3-oxo-2,3,4,5-tetrahydro-1H-1,4-benzodiazepine-7-carboxamide; (2S)-2-[(Carbomethoxy)methyl]-N,4-dimethyl-N-(1-methyl-1H-indol-2-ylmethyl)-3-oxo-2,3,4,5-tetrahydro-1H-1,4-benzodiazepine-7-carboxamide; (E)-3-(2-Aminopyrimidin-5-yl)-N-methyl-N-(1-methyl-1H-indol-2-ylmethyl)acrylamide; (E)-3-(4-Aminophenyl)-N-methyl-N-(1-methyl-1H-indol-2-ylmethyl)acrylamide; (E)-3-(6-Acetylamino-5-methylpyridin-3-yl)-N-methylN-(1-methyl-1H-indol-2-ylmethyl)acrylamide; (E)-N-(1,2-Dimethyl-1H-indol-3-ylmethyl)-N-methyl-3-(7-oxo-5,6,7,8-tetrahydro-1,8-naphthyridin-3-yl)acrylamide; (E)-N-Methyl-3-(7-oxo-5,6,7,8-tetrahydro-1,8-naphthyridin-3-yl)-N-(1,2,7-trimethyl-1H-indol-3-ylmethyl)acrylamide; (E)-N-Methyl-N-(1-methyl-1H-indol-2-ylmethyl)-3-(7-oxo-5,6,7,8-tetrahydro-1,8-naphthyridin-3-yl)acrylamide; (E)-N-Methyl-N-(1-methyl-1H-indol-2-ylmethyl)-3-(pyridin-3-yl)acrylamide; (E)-N-Methyl-N-(1-methyl-1H-indol-3-ylmethyl)-3-(7-oxo-5,6,7,8-tetrahydro-1,8-naphthyridin-3-yl)acrylamide; (E)-N-Methyl-N-(2-methyl-1H-indol-3-ylmethyl)-3-(7-oxo-5,6,7,8-tetrahydro-1,8-naphthyridin-3-yl)acrylamide; (E)-N-Methyl-N-[(1-methyl-1H-indol-2-ylmethyl)]-3-(5,6,7,8-tetrahydro-1,8-naphthyridin-3-yl)acrylamide; 2-[(Carbomethoxy)methyl]-N,4-dimethyl-N-(1-methyl-1H-indol-2-ylmethyl)-3-oxo-2,3,4,5-tetrahydro-1H-1,4-benzodiazepine-7-carboxamide; 3-(6-Aminopyridin-3-yl)-N-methyl-N-[(1-methyl-1H-indol-2-yl)methyl]acrylamide; 3-(6-Aminopyridin-3-yl)-N-methyl-N-[(1-methyl-1H-indol-2-yl)methyl]propionamide; 3-[(N-Acetyl-N-methylamino)methyl]-4-amino-N-methyl-N-(1-methyl-1H-indol-2-ylmethyl)benzamide; 3-[(N-Acetyl-N-methylamino)methyl]-N-methyl-N-(1-methyl-1H-indol-2-ylmethyl)benzamide; 4-Amino-N-methyl-N-(1-methyl-1H-indol-2-ylmethyl)-benzamide; 6-Amino-N-methyl-N-(1-methyl-1H-indol-2-yl)nicotinamide; Triclosan
77. NADP+ + Butyryl-[acp] <-> H+ + NADPH + But-2-enoyl-[acyl-carrier protein]
   enoyl-[acyl-carrier-protein] reductase (NADPH, A-specific) (EC 1.3.1.39): Staphylococcus aureus fabI (Q2FZQ3)
   enoyl-[acyl-carrier-protein] reductase (NADH) (EC 1.3.1.9): Vibrio cholerae fabV (Q9KRA3)
   inhibitors (-): (2E)-3-(6-Acetamidopyridin-3-yl)-N-methyl-N-[(1-methyl-1H-indol-2-yl)methyl]prop-2-enamide; (2E)-3-(6-Amino-5-methylpyridin-3-yl)-N-methyl-N-[(1-methyl-1H-indol-2-yl)methyl]prop-2-enamide; (2E)-3-(6-Aminopyridin-3-yl)-N-methyl-N-[(1-methyl-1H-indol-2-yl)methyl]prop-2-enamide; (E)-3-(2-Aminopyrimidin-5-yl)-N-methyl-N-(1-methyl-1H-indol-2-ylmethyl)acrylamide; (E)-3-(6-Acetylamino-5-methylpyridin-3-yl)-N-methylN-(1-methyl-1H-indol-2-ylmethyl)acrylamide; (E)-N-(1,2-Dimethyl-1H-indol-3-ylmethyl)-N-methyl-3-(7-oxo-5,6,7,8-tetrahydro-1,8-naphthyridin-3-yl)acrylamide; (E)-N-Methyl-3-(7-oxo-5,6,7,8-tetrahydro-1,8-naphthyridin-3-yl)-N-(1,2,7-trimethyl-1H-indol-3-ylmethyl)acrylamide; (E)-N-Methyl-N-(1-methyl-1H-indol-2-ylmethyl)-3-(7-oxo-5,6,7,8-tetrahydro-1,8-naphthyridin-3-yl)acrylamide; (E)-N-Methyl-N-(1-methyl-1H-indol-2-ylmethyl)-3-(pyridin-3-yl)acrylamide; (E)-N-Methyl-N-(1-methyl-1H-indol-3-ylmethyl)-3-(7-oxo-5,6,7,8-tetrahydro-1,8-naphthyridin-3-yl)acrylamide; (E)-N-Methyl-N-(2-methyl-1H-indol-3-ylmethyl)-3-(7-oxo-5,6,7,8-tetrahydro-1,8-naphthyridin-3-yl)acrylamide; (E)-N-Methyl-N-[(1-methyl-1H-indol-2-ylmethyl)]-3-(5,6,7,8-tetrahydro-1,8-naphthyridin-3-yl)acrylamide; 2-[(Carbomethoxy)methyl]-N,4-dimethyl-N-(1-methyl-1H-indol-2-ylmethyl)-3-oxo-2,3,4,5-tetrahydro-1H-1,4-benzodiazepine-7-carboxamide; 3-[(N-Acetyl-N-methylamino)methyl]-4-amino-N-methyl-N-(1-methyl-1H-indol-2-ylmethyl)benzamide; 3-[(N-Acetyl-N-methylamino)methyl]-N-methyl-N-(1-methyl-1H-indol-2-ylmethyl)benzamide; 4-Amino-N-methyl-N-(1-methyl-1H-indol-2-ylmethyl)-benzamide; 6-Amino-N-methyl-N-(1-methyl-1H-indol-2-yl)nicotinamide; N,4-Dimethyl-N-(1-methyl-1H-indol-2-ylmethyl)-3-oxo-2,3,4,5-tetrahydro-1H-1,4-benzodiazepine-7-carboxamide; Triclosan
78. Malonyl-[acyl-carrier protein] + Butyryl-[acp] <-> CO2 + Holo-[acyl-carrier protein] + 3-Oxohexanoyl-[acp]
   beta-ketoacyl-acyl-carrier-protein synthase I (EC 2.3.1.41): Homo sapiens OXSM (Q9NWU1)
79. (3R)-3-Hydroxydecanoyl-[acyl-carrier protein] <-> H2O + trans-Dec-2-enoyl-[acp]
   3-hydroxyoctanoyl-[acyl-carrier-protein] dehydratase (EC 4.2.1.59): Spinacia oleracea
80. NADP+ + (3R)-3-Hydroxyoctanoyl-[acyl-carrier protein] <-> H+ + NADPH + 3-Oxooctanoyl-[acp]
81. (3R)-3-Hydroxyoctanoyl-[acyl-carrier protein] <-> H2O + trans-Oct-2-enoyl-[acp]
   3-hydroxyoctanoyl-[acyl-carrier-protein] dehydratase (EC 4.2.1.59): Spinacia oleracea
82. NAD+ + Dodecanoyl-[acyl-carrier protein] <-> NADH + H+ + trans-Dodec-2-enoyl-[acp]
   enoyl-[acyl-carrier-protein] reductase (NADPH, A-specific) (EC 1.3.1.39): Staphylococcus aureus fabI (Q2FZQ3)
   enoyl-[acyl-carrier-protein] reductase (NADH) (EC 1.3.1.9): Pseudomonas aeruginosa fabV (Q9HZP8), fabI (Q9ZFE4); Spinacia oleracea
83. NADP+ + Dodecanoyl-[acyl-carrier protein] <-> H+ + NADPH + trans-Dodec-2-enoyl-[acp]
   enoyl-[acyl-carrier-protein] reductase (NADPH, A-specific) (EC 1.3.1.39): Staphylococcus aureus fabI (Q2FZQ3)
   inhibitors (-): 5-Chloro-2-phenoxyphenol; 5-Ethyl-2-phenoxyphenol; Triclosan
84. Malonyl-[acyl-carrier protein] + Dodecanoyl-[acyl-carrier protein] <-> CO2 + Holo-[acyl-carrier protein] + 3-Oxotetradecanoyl-[acp]
   beta-ketoacyl-acyl-carrier-protein synthase I (EC 2.3.1.41): Homo sapiens OXSM (Q9NWU1)
85. NAD+ + (S)-3-Hydroxyhexadecanoyl-CoA <-> NADH + H+ + 3-Oxopalmitoyl-CoA
   3-hydroxyacyl-CoA dehydrogenase (EC 1.1.1.35): Homo sapiens HSD17B10 (Q99714)
   long-chain-3-hydroxyacyl-CoA dehydrogenase (EC 1.1.1.211): Homo sapiens HADHA (P40939)
86. (S)-3-Hydroxyhexadecanoyl-CoA <-> H2O + trans-Hexadec-2-enoyl-CoA
   enoyl-CoA hydratase (EC 4.2.1.17): Bos taurus ECHS1 (Q58DM8)
87. NAD+ + (S)-3-Hydroxydecanoyl-CoA <-> NADH + H+ + 3-Oxodecanoyl-CoA
   long-chain-3-hydroxyacyl-CoA dehydrogenase (EC 1.1.1.211): Homo sapiens HADHA (P40939)
   3-hydroxyacyl-CoA dehydrogenase (EC 1.1.1.35): Rattus norvegicus
88. (S)-3-Hydroxydecanoyl-CoA <-> H2O + trans-Dec-2-enoyl-CoA
   enoyl-CoA hydratase (EC 4.2.1.17): Bos taurus ECHS1 (Q58DM8); Homo sapiens ECHS1 (P30084)
89. NAD+ + Hexanoyl-[acp] <-> NADH + H+ + trans-Hex-2-enoyl-[acp]
   enoyl-[acyl-carrier-protein] reductase (NADH) (EC 1.3.1.9): Spinacia oleracea
90. NADP+ + Hexanoyl-[acp] <-> H+ + NADPH + trans-Hex-2-enoyl-[acp]
91. Malonyl-[acyl-carrier protein] + Hexanoyl-[acp] <-> CO2 + Holo-[acyl-carrier protein] + 3-Oxooctanoyl-[acp]
   beta-ketoacyl-acyl-carrier-protein synthase I (EC 2.3.1.41): Homo sapiens OXSM (Q9NWU1)
92. NAD+ + Decanoyl-[acp] <-> NADH + H+ + trans-Dec-2-enoyl-[acp]
   enoyl-[acyl-carrier-protein] reductase (NADH) (EC 1.3.1.9): Spinacia oleracea
93. NADP+ + Decanoyl-[acp] <-> H+ + NADPH + trans-Dec-2-enoyl-[acp]
94. Malonyl-[acyl-carrier protein] + Decanoyl-[acp] <-> CO2 + Holo-[acyl-carrier protein] + 3-Oxododecanoyl-[acp]
   beta-ketoacyl-acyl-carrier-protein synthase I (EC 2.3.1.41): Homo sapiens OXSM (Q9NWU1)
95. NAD+ + Tetradecanoyl-[acp] <-> NADH + H+ + trans-Tetradec-2-enoyl-[acp]
96. NADP+ + Tetradecanoyl-[acp] <-> H+ + NADPH + trans-Tetradec-2-enoyl-[acp]